ACV (cpd03295) in ModelSEED biochemistry

formula C14H24N3O6S, charge -1, mass 362.0; SMILES CC(C)[C@@H](NC(=O)[C@H](CS)NC(=O)CCC[C@H]([NH3+])C(=O)[O-])C(=O)[O-]; InChIKey BYEIJZFKOAXBBV-ATZCPNFKSA-M

Synonyms: N-[(5S)-5-amino-5-carboxypentanoyl]-L-cysteinyl-D-valine; L-delta-(alpha-Aminoadipoyl)-L-cysteinyl-D-valine; L-delta-(alpha-aminoadipoyl)-L-cysteinyl-D-valine; N-[(5S)-5-ammonio-5-carboxylatopentanoyl]-L-cysteinyl-D-valinate; N-[L-5-Amino-5-carboxypentanoyl]-L-cysteinyl-D-valine; N-[L-5-amino-5-carboxypentanoyl]-L-cysteinyl-D-valine; delta(L-2-Aminoadipyl)-L-cysteinyl-D-valine; delta(L-2-aminoadipyl)-L-cysteinyl-D-valine

KEGG C05556; MetaCyc N-5S-5-AMINO-5-CARBOXYPENTANOYL-L-CY; ChEBI 58572

Formed in:
- H2O + 3 ATP + L-Cysteine + L-Valine + L-2-Aminoadipate => 3 PPi + 3 AMP + 3 H+ + ACV (rxn03326, EC 6.3.2.26)
Consumed in:
- O2 + ACV => 2 H2O + Isopenicillin N (rxn03327, EC 1.21.3.1)